Type: protein
Organism: Homo sapiens

Targets:
- [this protein] up-regulates the activity of Elongin E3-Cul-5 (complex) by binding. PMID 19300455
- [this protein] destabilizes FLNB by binding. PMID 19300455
- [this protein] destabilizes FLNA by polyubiquitination. PMID 18799729

Regulator: ASB2
Identifier: Q96Q27
Protein name: Ankyrin repeat and SOCS box protein 2